Ybx3 (MGI:MGI:2137670)
GO-CAM causal activity model. Organism: Mus musculus.

Annotated activities:
- Ybx3 has DNA binding [direct assay: PMID 12433987]
- Ybx3 has RNA binding [direct assay: PMID 12117816]
- Ybx3 has mRNA 3'-UTR binding [direct assay: PMID 10772793]
- Ybx3 acts causally upstream of or within positive regulation of organ growth [mutant phenotype: PMID 16954378]
- Ybx3 acts causally upstream of or within negative regulation of skeletal muscle tissue development [direct assay: PMID 18676817]
- Ybx3 acts causally upstream of or within in utero embryonic development [genetic interaction: PMID 16954378]
- Ybx3 acts causally upstream of or within fertilization [mutant phenotype: PMID 16954378]
- Ybx3 acts causally upstream of or within spermatogenesis [mutant phenotype: PMID 16954378]
- Ybx3 acts causally upstream of or within negative regulation of apoptotic process [mutant phenotype: PMID 16954378]
- Ybx3 acts causally upstream of or within male gonad development (results in development of seminiferous tubule) [mutant phenotype: PMID 16954378]
- Ybx3 has protein binding; input Rrp1b [physical interaction: PMID 19710015]
- Ybx3 has protein binding; input Pycr3 [physical interaction: PMID 11591653]
- Ybx3 has ribonucleoprotein complex binding [direct assay: PMID 10772793]
- Ybx3 has single-stranded DNA binding [direct assay: PMID 18676817]
Other statements:
- Ybx3 (located in cytoplasm (part of testis; part of spermatid)) [direct assay: PMID 10772793]
- Ybx3 (located in gap junction) [sequence orthology: PMID 16650609]
- Ybx3 (located in nucleus) [direct assay: PMID 12433987]